The NFKB signalling pathway (isoforms of IKBA not shown)
Information-theoretic sensitivity analysis: a general method for credit assignment in complex networks. Niklas Lüdtke, et al. J R Soc Interface. 2008 Feb 6;5(19):223-235. PMC2386561, Figure 2

Schematic of the NFκB signalling pathway (isoforms of IκBα not shown). Solid arrows denote reactions and dashed arrows indicate translocation. In the model, an external stimulation suddenly raises the concentration of IKK, which catalyses the degradation of IκBα, leading to the release of NFκB that can then translocate to the nucleus. In the nucleus, NFκB regulates the expression of genes leading to a resynthesis of the IκBα inhibitor proteins. The newly synthesized IκBα binds to the nuclear NFκB forming an IκBα–NFκB complex, whereby NFκB is shuttled back to the cytoplasm thus initiating a negative feedback loop.

Candidate Homo sapiens genes, from OCR of the figure and alias matching: NFKB1, NFKBIA, IKBKB, NFKB2, RELA, RELB, IKBKG, CHUK, REL, TNF
